1-Hydroxyalkyl-sn-glycerol (cpd12365) in ModelSEED biochemistry

formula C4H9O4R, charge 0, mass 122.0; SMILES *C(O)OC[C@@H](O)CO

Synonyms: 1-(1-hydroxyalkyl)-sn-glycerol; 1-(1-hydroxyalkyl)-sn-glycerols; a 1-(1-hydroxyalkyl)-sn-glycerol

KEGG C03658; MetaCyc 1-HYDROXYALKYL-SN-GLYCEROL; ChEBI 73418

Formed in:
- O2 + Tetrahydrobiopterin + 1-Alkyl-sn-glycerol <=> H2O + Dihydrobiopterin + 1-Hydroxyalkyl-sn-glycerol (rxn06568, EC 1.14.16.5)
- O2 + 1-Alkyl-sn-glycerol + TETRA-H-BIOPTERIN <=> H2O + 1-Hydroxyalkyl-sn-glycerol + BIOPTERIN (rxn19852, EC 1.14.16.5)
- O2 + Tetrahydrobiopterin + 1-Alkyl-sn-glycerol <=> H2O + 7,8-Dihydrobiopterin + 1-Hydroxyalkyl-sn-glycerol (rxn42339, EC 1.14.16.5)
- O2 + Tetrahydropteridine + 1-Alkyl-sn-glycerol <=> 1-Hydroxyalkyl-sn-glycerol + a 4a-hydroxytetrahydropteridine (rxn59399)
Consumed in:
- 1-Hydroxyalkyl-sn-glycerol <=> Glycerol + RCHO (rxn11883)
- 1-Hydroxyalkyl-sn-glycerol <=> Glycerol + an_aldehyde (rxn50491)